# class a rhodopsin melatonin
Organism: Homo sapiens
Source: GPCRdb, functional category of intercellular communication
Parent category: receptor

Members (2):
1. MTNR1A, MTNR1B